Signalling pathway activated by B1 receptor agonists leading to the formation of ONOO¯ upon post‐translational activation of iNOS and NADPH oxidase
Interplay between the kinin B1 receptor and inducible nitric oxide synthase in insulin resistance. Youssef Haddad, et al. Br J Pharmacol. 2016 Jun;173(12):1988-2000. PMC4882489, F9

Schematic diagram of the signalling pathway activated by B1 receptor agonists leading to the formation of ONOO¯ upon post‐translational activation of iNOS and NADPH oxidase. Activation of the B1 receptor through Gαi and βγ‐dependent activation of Src, Ras, Raf and MEK leads to ERK‐dependent phosphorylation of iNOS on Ser745 that causes high NO output (Brovkovych et al., ). Simultaneously, B1 receptor agonists can activate NADPH oxidase to generate O2●¯ (Dias et al., ) that can rapidly react with NO to form ONOO¯. The latter exerts a positive feedback loop to enhance the expression of B1 receptors. Blockade of iNOS with 1400W prevents this vicious cycle and the pro‐inflammatory effects of B1 receptors.
